Pathway: adenosylcobalamin biosynthesis
Organism: Synechococcus sp. (strain WH7803)

Class: Cofactor biosynthesis

Member: Cobyric acid synthase, gene cobQ (SynWH7803_1658), UniProt A5GMB9
  Function: Catalyzes amidations at positions B, D, E, and G on adenosylcobyrinic A,C-diamide. NH(2) groups are provided by glutamine, and one molecule of ATP is hydrogenolyzed for each amidation.
  Evidence for the pathway: by sequence model
